An enzyme class
Reactions measured:
- Reduced glutathione <-> L-Cysteinylglycine + 5-Oxoproline

EC 4.3.2.7, glutathione-specific gamma-glutamylcyclotransferase (SABIO-RK enzyme)
Class: Lyases > Carbon-nitrogen lyases > Amidine-lyases